S-methyl-5-thio-α-D-ribose 1-phosphate degradation I

Organisms with evidence: Oryza sativa, Lupinus luteus, Oryza sativa
Source: PlantCyc 17.0

Identifier: PWY-6755
Pathway class: S-methyl-5-thio-α-D-ribose 1-phosphate Degradation
Linked pathways: S-methyl-5-thio-α-D-ribose 1-phosphate -> S-methyl-5'-thioadenosine degradation I; L-methionine -> S-adenosyl-L-methionine biosynthesis
Expected taxonomic range: Archaea; Bacteria; Embryophyta
References: PMID 3906034, 8694776, 12022921, 2854458

Summary:
General Background Polyamines, organic molecules with multiple amino groups, are critical for proper regulation of the cell cycle, and are synthesized in large amounts in rapidly growing cells. During polyamine synthesis L-methionine is consumed through the utilization of S-adenosyl-L-methionine (SAM), in a reaction that releases S-methyl-5'-thioadenosine (MTA) (see the pathway spermidine biosynthesis I for an example). MTA is a strong inhibitor of polyamine biosynthesis and transmethylation reactions, and its concentration is tightly regulated. This control is achieved through the methionine salvage I (bacteria and plants) pathway, where MTA is recycled through a series of reactions that convert its 5-methylthio-D-ribose moiety to L-methionine. About This Pathway This methionine salvage pathway is found in a wide variety of organisms, including bacteria, protozoa, plants and mammals. This pathway has been partially characterized for a number of organisms, including rat [PMID 7852397, 7068632, 7007366], plants, yeast [PMID 3906034], bacteria and protozoal parasites [PMID 8585735, 11443076]. The best characterized pathway is from the Gram-negative bacterium Klebsiella pneumoniae [PMID 8694776, 11371200, 9880484, 7852397, 8227039]. The initial steps of the methionine salvage pathway are different between microorganisms (such as the bacteria Klebsiella pneumoniae [PMID 8694776] and Bacillus subtilis [PMID 12022921]), protozoa (such as Giardia intestinalis and Plasmodium falciparum [PMID 2854458]) and mammalian cells. The different pathways that describe these initial steps are described under S-methyl-5'-thioadenosine Degradation.

Reactions in order:
1. S-methyl-5-thio-α-D-ribose 1-phosphate <=> S-methyl-5-thio-D-ribulose 1-phosphate (EC 5.3.1.23)
   enzyme: 5-methylthioribose-1-phosphate isomerase [Arabidopsis thaliana], encoded by AT2G05830; evidence: PMID 21540433. Note: The MTI1 enzyme in Arabidopsis thaliana col participates in methioine recycling and salvage pathways. Like other enzymes that catalyze this isomerization reaction, MTI1 was originally predicted to be a eukaryotic translation initiation factor eIF-2B family protein. But, functional complementation of a yeast strain deficient in 5-methylthioribose-1-phosphate isomerase actvity demonstrates that MTI1 is capable of catalyzing this reaction (5.3.1.23).
2. S-methyl-5-thio-D-ribulose 1-phosphate => 5-(methylsulfanyl)-2,3-dioxopentyl 1-phosphate + H2O (EC 4.2.1.109)
   enzyme: 5-methylthioribulose-1-phosphate dehydratase [Arabidopsis thaliana], encoded by AT5G53850; evidence: PMID 21540433. Note: DEP1 is a multifunctional enzyme in Arabidopsis thaliana col. Based on functional complementation experiments, it appears to carry out three separate reactions that are catalyzed by a total of two or three individual proteins in other species. This is supported by sequence analyses that show that the N-terminal portion of the protein has similarity to known methylthioribulose-1-phosphate dehydratases (4.2.1.109) whereas the C-terminal portion of DPE1 resembles the enolase/phosphatases (5.3.2.5 / 3.1.3.87) identified in other species.
3. 5-(methylsulfanyl)-2,3-dioxopentyl 1-phosphate => H+ + 2-hydroxy-5-(methylsulfanyl)-3-oxopent-1-enyl 1-phosphate (EC 5.3.2.5)
   enzyme: 2,3-diketo-5-methylthio-1-phosphopentane enolase [Arabidopsis thaliana], encoded by AT5G53850; evidence: PMID 21540433. Note: DEP1 is a multifunctional enzyme in Arabidopsis thaliana col. Based on functional complementation experiments, it appears to carry out three separate reactions that are catalyzed by a total of two or three individual proteins in other species. This is supported by sequence analyses that show that the N-terminal portion of the protein has similarity to known methylthioribulose-1-phosphate dehydratases (4.2.1.109) whereas the C-terminal portion of DPE1 resembles the enolase/phosphatases (5.3.2.5 / 3.1.3.87) identified in other species.
4. 2-hydroxy-5-(methylsulfanyl)-3-oxopent-1-enyl 1-phosphate + H2O => 1,2-dihydroxy-5-(methylsulfanyl)pent-1-en-3-one + phosphate (EC 3.1.3.87)
   enzyme: 2-hydroxy-3-keto-5-methylthio-phosphopentene phosphatase [Arabidopsis thaliana], encoded by AT5G53850; evidence: PMID 21540433. Note: DEP1 is a multifunctional enzyme in Arabidopsis thaliana col. Based on functional complementation experiments, it appears to carry out three separate reactions that are catalyzed by a total of two or three individual proteins in other species. This is supported by sequence analyses that show that the N-terminal portion of the protein has similarity to known methylthioribulose-1-phosphate dehydratases (4.2.1.109) whereas the C-terminal portion of DPE1 resembles the enolase/phosphatases (5.3.2.5 / 3.1.3.87) identified in other species.
5. 1,2-dihydroxy-5-(methylsulfanyl)pent-1-en-3-one + dioxygen => H+ + 4-(methylsulfanyl)-2-oxobutanoate + formate (EC 1.13.11.54)
   enzyme: acireductone dioxygenase [iron(II)-requiring] [Oryza sativa], encoded by G-9728; evidence: PMID 16297065. Note: A rice gene with sequence similarities with the Klebsiella oxytoca gene ARD was isolated from a screen using deepwater rice plants. The gene product was heterologously expressed in E. coli where it was shown to encode an enzyme with acireductone dioxygenase activity. The E. coli-expressed holo-enzyme preferentially binds Fe2+ rather than Ni2+ indicating that the on-pathway (S-methyl-5-thio-α-D-ribose 1-phosphate degradation I) is favored to the off-pathway (3-methylthiopropanoate biosynthesis). It is worth mentioning, however, that in the presence of Ni2+ the enzyme does catalyze the 1,2-dihydroxy-5-(methylsulfanyl)pent-1-en-3-one + dioxygen => H+ + 3-(methylsulfanyl)propanoate + formate + carbon monoxide reaction [this was assessed using the model substrate 1,2-dihydroxy-3-ketopent-1-ene (DHKP) as the natural substrate is not synthetically available]. The ultrastructure of the protein has been studied by dynamic light scattering and indicates that holo-Fe(II)-ARD1 forms a stable trimeric complex with a radius ranging from 3.456 to 4.354 nm. The kinetic characteristics of the complex have been determined. The gene appears to be under regulation by ethylene in the youngest internode of deepwater rice.
6. 4-(methylsulfanyl)-2-oxobutanoate + a proteinogenic amino acid <=> L-methionine + a 2-oxo carboxylate (EC 2.6.1.88)
   enzyme: methionine-oxo-acid transaminase [Arabidopsis thaliana], encoded by AT3G19710; evidence: PMID 17056707. Note: In vitro assay of the recombinant protein indicated the highest enzyme activities are towards methione and 2-oxo-4-methylthiobutyrate. The enzyem also has considerable activities towards homomethione and 2-oxo-5-methylthiopentanoate. Enzyme assay and mutant phenotype results strongly implicate the enzyme is involved in the transamination reactions of methionine chain elongation, which ultimately leads to glucosinolate biosynthesis. The knock-out mutant plants contained about 50% of methionine-derived glucosinolates. It indicates there must be a second transaminase in the chain elongation pathway in Arabidopsis.

Genes (4): AT2G05830, AT5G53850, G-9728, AT3G19710
